Type: protein
Organism: Homo sapiens

Curated causal relations that act on it:
- miR‑137 (microRNA) destabilizes [this protein] by post transcriptional regulation.
  Evidence (PMID 38111333; Homo sapiens, HEK-293T cell): MiRNA-137-5p improves spatial memory and cognition in Alzheimer's mice by targeting ubiquitin-specific peptidase 30

Regulated entity: USP30
Identifier: Q70CQ3
Protein name: Ubiquitin carboxyl-terminal hydrolase 30